# Sgk1 (serum/glucocorticoid regulated kinase 1)

Organism: Rattus norvegicus
Source: PhosphoSitePlus regulatory sites

Modified sites with a known effect (2):
- T256 phosphorylation: EHNGTTStFCGTPEY | domain Pkinase | function: enzymatic activity, induced | PMID 10357815
- S421 phosphorylation: AEAFLGFsYAPPMDS | domain Pkinase_C | function: enzymatic activity, induced | process: transcription, induced | note: involved in spatial memory formation by increasing expression of zif268 in hippocampus, through phosphorylation of SRF S99 and CREB S133 | PMID 10357815; 18088355

Protein type: EC 2.7.11.1; KINASE; Kinase, protein; Motility/polarity/chemotaxis; Protein kinase, AGC; Protein kinase, Ser/Thr (non-receptor)
UniProt: Q06226
